Pathway: pimeloyl-CoA biosynthesis
Organism: Methanococcus maripaludis (strain C6 / ATCC BAA-1332)

Class: Metabolic intermediate metabolism

Sub-pathway: pimeloyl-CoA from pimelate
Step 1 of 1: 6-carboxyhexanoate--CoA ligase, gene bioW (MmarC6_1095), UniProt A9A986, EC 6.2.1.14
  heptanedioate + ATP + CoA = 6-carboxyhexanoyl-CoA + AMP + diphosphate [RHEA:14781]
  Cofactors: Mg(2+)
  Function: Catalyzes the transformation of pimelate into pimeloyl-CoA with concomitant hydrolysis of ATP to AMP.
  Evidence for the pathway: by sequence model
